# hupB regulon

Organism: Escherichia coli K-12 MG1655
Source: CoryneRegNet 7

Repressed targets (8):
Operon starting at b0759
  - galM (b0756), galactose-1-epimerase: experimental (RegulonDB)
  - galK (b0757), galactokinase: experimental (RegulonDB)
  - galE (b0759), UDP-glucose 4-epimerase: site CCATTAGGCTTATGGTATGAAATAACCATAGCAT and TCGCTCCATTAGGCTTATGGTATGAAATAACCAT, experimental (RegulonDB)
  - galT (b0758), galactose-1-phosphate uridylyltransferase: experimental (RegulonDB)
Operon starting at b0687
  - pgm (b0688), phosphoglucomutase: experimental (RegulonDB)
  - seqA (b0687), negative modulator of initiation of replication: experimental (RegulonDB)
- mtr (b3161), tryptophan:H(+) symporter Mtr: experimental (RegulonDB)
- tyrP (b1907), tyrosine:H(+) symporter: experimental (RegulonDB)

Regulator gene: b0440, DNA-binding protein HU-beta
